CLEC2L (Homo sapiens): relations recorded in Comparative Toxicogenomics Database

CLEC2L is affected by benzo[a]pyrene [PMID 27901495, 30157460]; dicrotophos [PMID 28302478]; lead(0) [PMID 28903495]; triclosan [PMID 30510588]; valproic acid [PMID 29154799].